A KEGG ortholog group

## Reactions catalysed
* 4-Amino-5-aminomethyl-2-methylpyrimidine + H2O <=> 4-Amino-5-hydroxymethyl-2-methylpyrimidine + Ammonia (R09993)
* N-Formyl-4-amino-5-aminomethyl-2-methylpyrimidine + H2O <=> 4-Amino-5-aminomethyl-2-methylpyrimidine + Formate (R11313)

## Pathways
* Thiamine metabolism (map00730)
* Metabolic pathways (map01100)

This ortholog is formylaminopyrimidine deformylase / aminopyrimidine aminohydrolase.
KEGG ortholog K20896
Symbol: TENA_E
EC: 3.5.1.-, 3.5.99.-

## Genes in model organisms
* Arabidopsis thaliana (thale cress): AT3G16990
* Oryza sativa japonica (Japanese rice): 4332604

## Cross-references
* COG: COG0819
* GO: 0102281

## References
* Zallot R et al. Salvage of the thiamin pyrimidine moiety by plant TenA proteins lacking an active-site cysteine. Biochem J 463:145-55 (2014) doi:10.1042/BJ20140522
